Data on one enzyme class from the literature (BRENDA) (part 3 of 5)
Reaction: acetyl-CoA + choline = CoA + O-acetylcholine

Ki:
- 0.00031 mM for phenylacetyl-CoA; Homo sapiens [Potempska 1984]
- 0.0005 mM for Hg2+ (pH 7.4, 37°C); Electrophorus electricus [Nunes-Tavares 2005]
- 0.008 mM for coenzyme A; Rattus norvegicus, Bos taurus [Haubrich 1976]
- 0.8 mM for thioctic acid; Bos taurus [Haugaard 2000]
- 15 mM for 3-trimethylammoniomethyl catechol; Bos taurus [Patel 1991]
- 25 mM for Catecholine; Bos taurus [Patel 1991]

IC50:
- 0.000088 mM for 2-(alpha-naphthoyl) ethyltrimethylammonium iodide (pH 7.4, 23°C); Homo sapiens [Kumar 2016]
- 0.0025 mM for Hg2+ (noncompetitive with respect to choline, IC50: 0.0004 mM, mixed type inhibition with respect to acetyl-CoA, IC50: 0.0025 mM, activity can be recovered using 2,3-dimercapto-propanol); Electrophorus electricus [Nunes-Tavares 2005]
- 0.007 mM for 1-(azepan-1-yl)-3-[(8-ethyl-4a,5-dihydro-4H-[1,2,4]triazino[5,6-b]indol-3-yl)sulfanyl]propan-1-one (pH 7.4, 37°C); Homo sapiens [Kumar 2017]
- 0.0165 mM for 1-[2-[(naphthalen-1-yl)amino]-1,3-thiazole-4-carbonyl]-N-(propan-2-yl)piperidine-4-carboxamide (pH 7.4, 37°C); Homo sapiens [Kumar 2017]
- 0.0254 mM for 2-[[5-(furan-2-yl)-1H-1,2,4-triazol-3-yl]sulfanyl]-1-[4-(propan-2-yl)phenyl]ethan-1-one (pH 7.4, 37°C); Homo sapiens [Kumar 2017]

KM:
- dependence on salt concentration; Caenorhabditis elegans [Rand 1985]
- overview; Gallus gallus, Drosophila sp. (in: flies), Homo sapiens, Rattus norvegicus, Bos taurus, Torpedo sp., Cavia porcellus, Oryctolagus cuniculus, Columba livia, Musa domestica [McGeer 1984, Haubrich 1976]
- temperature dependence; Carassius auratus [Hebb 1972]
- 0.00025 mM for CoA; Rattus norvegicus [Wu 1995]
- 0.0004 mM for Acetylcholine; Rattus norvegicus [Wu 1995]
- 0.0004 mM for CoA (enzyme mutant R458A); Rattus norvegicus [Wu 1995]
- 0.001 mM for CoA (enzyme mutant R453A); Rattus norvegicus [Wu 1995]
- 0.0011 mM for Acetylcholine (enzyme mutant R463A); Rattus norvegicus [Wu 1995]
- 0.0015 mM for Acetylcholine (enzyme mutant R453A); Rattus norvegicus [Wu 1995]
- 0.0016 mM for CoA (enzyme mutant R463A); Rattus norvegicus [Wu 1995]
- 0.002 mM for Acetylcholine (enzyme mutant R458A); Rattus norvegicus [Wu 1995]
- 0.00201 mM for acetyl-CoA (cosubstrate carnitine); Rattus norvegicus [Cronin 1998]
- 0.00284 mM for acetyl-CoA (enzyme mutant ChAT-R/TET, cosubstrate carnitine); Rattus norvegicus [Cronin 1998]
- 0.0082-0.032 mM for acetyl-CoA; Doryteuthis pealeii [Polsky 1976a]
- 0.0092 mM for Acetylcholine (enzyme mutant R452A); Rattus norvegicus [Wu 1995]
- 0.012 mM for acetyl-CoA (enzyme mutant ChAT-R, cosubstrate carnitine); Rattus norvegicus [Cronin 1998]
- 0.014 mM for CoA (enzyme mutant H268N); Drosophila melanogaster [Carbini 1993]
- 0.0148 mM for acetyl-CoA (enzyme mutant ChAT-TET, cosubstrate carnitine); Rattus norvegicus [Cronin 1998]
- 0.015 mM for acetyl-CoA (cosubstrate choline); Rattus norvegicus [Cronin 1998]
- 0.0154 mM for CoA (enzyme mutant R452A); Rattus norvegicus [Wu 1995]
- 0.0155 mM for acetyl-CoA (enzyme mutant ChAT-R, cosubstrate choline); Rattus norvegicus [Cronin 1998]
- 0.016 mM for acetyl-CoA; Periplaneta americana [Emson 1974]
- 0.016 mM for CoA; Drosophila melanogaster [Carbini 1993]
- 0.017 mM for CoA (enzyme mutant H393N); Drosophila melanogaster [Carbini 1993]
- 0.0225 mM for acetyl-CoA (enzyme mutant ChAT-TET, cosubstrate choline); Rattus norvegicus [Cronin 1998]
- 0.025 mM for CoA; Drosophila sp. (in: flies) [Carbini 1990]
- 0.029 mM for acetyl-CoA; Drosophila sp. (in: flies) [Carbini 1990]
- 0.04 mM for CoA (enzyme mutant H268L); Drosophila melanogaster [Carbini 1993]
- 0.051 mM for acetyl-CoA; Cornu aspersum [Emson 1974]
- 0.0516 mM for acetyl-CoA (enzyme mutant ChAT-R/TET, cosubstrate acetyl-CoA); Rattus norvegicus [Cronin 1998]
- 0.055 mM for acetyl-CoA; Homo sapiens [Potempska 1984]
- 0.068 mM for acetyl-CoA; Limulus polyphemus [Emson 1974]
- 0.12 mM for acetyl-CoA; Rhizoglyphus echinopus [Errampalli 1991]
- 0.192 mM for choline (cosubstrate acetyl-CoA); Rattus norvegicus [Cronin 1998]
- 0.221 mM for acetyl-CoA; Rattus norvegicus [Habert 1992]
- 0.299 mM for choline; Rattus norvegicus [Habert 1992]
- 0.33 mM for choline; Drosophila sp. (in: flies) [Carbini 1990]
- 0.37 mM for choline; Cornu aspersum [Emson 1974]
- 0.55 mM for choline; Periplaneta americana [Emson 1974]
- 0.66 mM for choline; Platyrrhini [Malthe-Sorenssen 1976]
- 0.67 mM for Acetylcholine (enzyme mutant H393N); Drosophila melanogaster [Carbini 1993]
- 0.88 mM for choline; Mus musculus [Malthe-Sorenssen 1976]
- 0.92 mM for choline; Oryctolagus cuniculus [Malthe-Sorenssen 1976]
- 1.14 mM for choline; Rhizoglyphus echinopus [Errampalli 1991]
- 1.7 mM for Acetylcholine (enzyme mutant H268L); Drosophila melanogaster [Carbini 1993]
- 1.88 mM for choline (enzyme mutant ChAT-R, cosubstrate acetyl-CoA); Rattus norvegicus [Cronin 1998]
- 100 mM for carnitine (cosubstrate acetyl-CoA); Rattus norvegicus [Cronin 1998]
- 100 mM for carnitine (enzyme mutant ChAT-R, cosubstrate acetyl-CoA); Rattus norvegicus [Cronin 1998]
- 100 mM for carnitine (enzyme mutant ChAT-TET, cosubstrate acetyl-CoA); Rattus norvegicus [Cronin 1998]
- 128 mM for choline (enzyme mutant ChAT-TET, cosubstrate acetyl-CoA); Rattus norvegicus [Cronin 1998]
- 2 mM for Acetylcholine; Drosophila sp. (in: flies) [Carbini 1990]
- 2 mM for choline; Loligo sp. [Berman 1953]
- 2.1 mM for Acetylcholine; Drosophila melanogaster [Carbini 1993]
- 2.7 mM for Acetylcholine (enzyme mutant H268N); Drosophila melanogaster [Carbini 1993]
- 27 mM for choline; Limulus polyphemus [Emson 1974]
- 3.5 mM for choline; Torpedo sp. [Malthe-Sorenssen 1976]
- 4.4 mM for choline; Homo sapiens [Potempska 1984]
- 4.4-19 mM for choline; Doryteuthis pealeii [Polsky 1976a]
- 4.8 mM for carnitine (enzyme mutant ChAT-R/TET, cosubstrate acetyl-CoA); Rattus norvegicus [Cronin 1998]
- 5 mM for acetyl-CoA; Bos taurus [Berman 1953]
- 5.79 mM for choline (enzyme mutant ChAT-TET, cosubstrate acetyl-CoA); Rattus norvegicus [Cronin 1998]

Specific activity:
- overview: assay methods; Gallus gallus, Drosophila sp. (in: flies), Homo sapiens, Rattus norvegicus, Bos taurus, Torpedo sp., Drosophila melanogaster, Tetronarce californica [McGeer 1984, Chao 1980]
- 0.07742 µmol/min/mg; Electrophorus electricus [Tavares 1998]
- 0.19 µmol/min/mg; Rattus norvegicus [Habert 1992]
- 142 µmol/min/mg; Bos taurus [Cozzari 1983]
- 50 µmol/min/mg (purified enzyme, pH 7.4); Homo sapiens [Kim 2005]
- 500 µmol/min/mg; Drosophila melanogaster [Slemmon 1982]
- 73 µmol/min/mg; Torpedo marmorata, Rattus norvegicus [Raeber 1989, Dietz 1980]

Function:
- malfunction (in cigarette smokers and patients with chronic obstructive pulmonary disease, acetylcholine activation in lung fibroblasts causes increased cell proliferation involving muscarinic M1, M2, and M3 receptors, and ERK1/2 and NFkappaB pathways, overview); Homo sapiens [Profita 2009]
- malfunction (loss of enzyme activity is associated with dementia with Lewy bodies); Homo sapiens [Mukaetova-Ladinska 2013]
- malfunction (mutations in the superoxide dismutase 1, sod1, gene cause familial amyotrophic lateral sclerosis and motor axons in SOD1G93A-Tg mice also show a reduction in ChAT transport from the pre-onset stage, microtubule-dependent release of acetylcholine is significantly impaired by misfolded SOD1 species, overview. Sequestration by misfolded SOD1 species results in inhibition of ChAT transport, which plays a role in amyotrophic lateral sclerosis, overview); Mus musculus [Tateno 2009]
- malfunction (the reduction in levels of O-acetylcholine is one of the most significant physiological symptoms of Alzheimer's disease); Homo sapiens [Fgaier 2015]
- physiological function (ChAT is the rate-limiting enzyme of generating acetylcholine, which is synthesized in cholinergic neuronal cell bodies. Insulin signaling may play an important part in the activities of cholinergic neurons); Mus musculus [Wang 2009]
- physiological function (SRSF/SR protein B52 function is required for ChATsplicing. At the end of embryogenesis, loss of B52 function impedes splicing of ChAT, reduces acetylcholine synthesis, and extends the period of uncoordinated muscle twitches during larval hatching); Drosophila melanogaster [Liu 2016]
- physiological function (acetylcholine, synthesized by ChAT, and muscarinic M1, M2, and M3 receptors are involved in fibroblast proliferation); Homo sapiens [Profita 2009]
- physiological function (acute exposure to amyloid Abeta1-42 results in increased association of ChAT with chromatin and formation of ChAT aggregates in nuclei. Abeta1-42 -exposure increases ChAT association with gene promoters and introns. The Abeta1-42 -induced ChAT aggregates colocalize with special AT-rich binding protein 1 (SATB1), which anchors DNA to scaffolding/matrix attachment regions (S/MARs). Both ChAT and SATB proteins associate with synapse and cell stress genes. After Abeta1-42 -exposure, both SATB1 and ChAT are enriched at the same S/MAR on the APP gene, with ChAT expression attenuating an increase in an isoform-specific APP mRNA transcript); Homo sapiens [Winick-Ng 2016]
- physiological function (both soluble amyloid Abeta40 and Abeta42 enhance the catalytic efficiency of ChAT byabout 21% and 26% at physiological concentration ranges found in cerebrospinal fluid. Activation of ChAT by Abeta is highly specific. Abeta42 exhibits an EC50 of activation at 10fold lower concentrations compared to Abeta40. The activation is persistent even in the presence of a physiological Abeta40/42 mixture ratio, expected in human cerebrospinal fluid); Homo sapiens [Kumar 2018]
- physiological function (choline acetyltransferase is robustly induced in both CD4+ and CD8+ T cells during lymphocytic choriomeningitis virus infection in an IL-21-dependent manner. Deletion of ChAT within the T cell compartment in mice ablates vasodilation in response to infection, impairs the migration of antiviral T cells into infected tissues, and ultimately compromises the control of chronic lymphocytic choriomeningitis virus clone 13 infection); Mus musculus [Cox 2019]
- physiological function (direct interaction between the kinesin-2 motor and ChAT for brief duration induces the episodic flow towards synapse, and synaptic activity is essential for this interaction. Blocking the acetylcholine synthesis through the HC3 treatment, and activation of the post synaptic neurons through the inhibition of actylcholine receptors by BTX, respectively, reduce the axonal entry and disrupt the episodic nature of ChAT transport within a short time); Drosophila melanogaster [Dey 2018]
- physiological function (enzyme interacts with heat shock proteins HSC/HSP70 and HSP90. Inhibition of heat shock proteins reduces cellular ChAT activity and solubility, and enhances the ubiquitination and proteasome-dependent loss of ChAT protein. The effects of HSP inhibition are greater for mutant ChAT proteins P17A/P19A and congenital myasthenic syndrome-related mutants V18M and A513T compared to wild-type ChAT. siRNA-mediated knock-down of E3 ubiquitin ligase CHIP has no effect on either wild-type or mutant ChAT protein levels. Inhibition of the endoplasmic reticulum and heat shock protein-associated cochaperone p97/VCP prevents degradation of ubiquitinated ChAT); Homo sapiens [Morey 2017]
- physiological function (peripheral type of choline acetyltransferase-positive nerves participate in the sympathetic cholinergic innervation of eccrine sweat glands. The enzyme also plays a role in cutaneous sensory nerve endings); Rattus norvegicus [Hanada 2013]
- physiological function (soluble cerebrospinal fluid enzyme levels show strong correlation with soluble complement factor levels, supporting a role in inflammatory regulation); Homo sapiens [Vijayaraghavan 2013]

Expression:
- down-regulated (enzyme activity is reduced significantly when neurons are exposed to high levels of beta-amyloid aggregates); Homo sapiens [Fgaier 2015]
- down-regulated (scopolamine suppresses the enzyme in neurons); Rattus norvegicus [Oh 2009]
- up-regulated (Nelumbo nucifera semen extract improves memory in rats with scopolamine-induced amnesia through the induction of choline acetyltransferase expression); Rattus norvegicus [Oh 2009]
- up-regulated (cerebral spinal fluid enzyme is upregulated in autoimmune neuroinflammation); Homo sapiens [Vijayaraghavan 2013]
- up-regulated (interleukin-1beta induces the enzyme in HFL-1 cells); Homo sapiens [Profita 2009]
- up-regulated (pChAT expression is induced by neuronal damage); Rattus norvegicus [Saito 2009]
- up-regulated (the administration of 0.5% gamma-aminobutyric acid in the diet of ovariectomized female rats causes an increase in the activity of choline acetyltransferase in the brain); Rattus norvegicus [Tujioka 2014]

Localisation:
- immunofluorescent localization study, overview; Mus musculus [Wang 2009]
- axon; Rattus norvegicus [Hanada 2013]
- cytoplasm; Mus musculus [Wang 2009]
- cytoplasm (pChAT); Cavia porcellus [Chiocchetti 2003]
- cytoplasm (pChAT and cChAT); Rattus norvegicus [Matsuo 2005]
- cytosol; Rattus norvegicus [Gabrielle 2003]
- membrane; Homo sapiens, Rattus norvegicus [Dobransky 2001, Lian 2004, Cai 2004]
- membrane (associated); Rattus norvegicus [Rylett 1989]
- membrane (bound); Homo sapiens [Peng 1986]
- microtubule (ChAT transport in the microtubule, schematic overview); Mus musculus [Tateno 2009]
- nucleus; Mus musculus [Wang 2009]
- nucleus (cChAT but not pChAT, pChAT found in nucleus only after treatment with leptomycin B); Rattus norvegicus [Matsuo 2005]
- nucleus (nuclei of cholinergic neurons); Homo sapiens [Winick-Ng 2016]
- plasma membrane (associated with synaptic vesicles, can be displaced by treatment with urea or alkaline solutions); Rattus norvegicus [Gabrielle 2003]
- soluble; Homo sapiens [Vijayaraghavan 2013]
- soluble (80-90% of total activity); Rattus norvegicus [Lian 2004]
- soluble (primary form); Rattus norvegicus [Cai 2004]

Source tissue:
- after axotomy pChAT immunoreactivity is apparent in some brainstem nuclei, such as the dorsal motor nucleus of the vagus nerve, the nucleus ambiguus, and the hypoglossal nucleus, but not in the brainstem neurons of normal rats; Rattus norvegicus [Saito 2009]
- immunofluorescent localization study, overview; Mus musculus [Wang 2009]
- antenna (developing antenna during larvae development, enzyme detected in neurons, glia and epidermal cells); Manduca sexta [Clark 2005]
- astrocyte; Homo sapiens [Vijayaraghavan 2013]
- axial nerve cord; Octopus vulgaris [Sakaue 2014]
- blood plasma; Homo sapiens [Vijayaraghavan 2013]
- brachial nerve; Octopus vulgaris [Sakaue 2014]
- brain; Gallus gallus, Rattus norvegicus, Drosophila melanogaster, Homo sapiens, Bos taurus, Tetronarce californica, Oryctolagus cuniculus, Musa domestica, Sus scrofa, Catfish, Mus musculus, Platyrrhini, Carassius auratus [McGeer 1984, Chao 1980, Haubrich 1976, Ostermann 1990, Rylett 1989, Su 1980, Dietz 1980, Malthe-Sorensson 1978, Rowell 1976, Malthe-Sorenssen 1976, Roskoski 1974, Rossier 1973, Hebb 1972, Gabrielle 2003, Kim 2005, Contestabile 2008, de Sales Santos 2010, Sales 2010, Fgaier 2015, Tujioka 2014]
- brain (ChAT immunopositive neurons are present in several nuclei of the forebrain, the midbrain, the hindbrain and the spinal cord); Cyprinus carpio [Casini 2018]
- brain (brainstem, midbrain); Rattus norvegicus [Khan 2000]
- brain (cChAT and pChAt expression analysis in brain, overview); Rattus norvegicus [Saito 2009]
- brain (caudate nuleus); Homo sapiens, Bos taurus [McGeer 1984, Cozzari 1983, Peng 1986, Ryan 1981, Chao 1974]
- brain (cerebral cortex); Rattus norvegicus [Wattanathorn 1996]
- brain (cerebrum); Rattus norvegicus [Ryan 1981]
- brain (colocalization of nitric oxide synthase and choline acetyltransferase. nNOS/ChAT-positive cells are detected in: the diencephalon (the preoptic and suprachiasmatic nuclei, the habenula, the dorsal thalamus, and the nucleus of the medial longitudinal fasciculus), the mesencephalon (the optic tectum, the mesencephalic portion of the trigeminal nucleus, the oculomotor and trochlear nuclei, and the Edinger-Westphal nucleus) and the rhombencephalon (the secondary gustatory nucleus, the nucleus isthmi, the lateral lemniscus nucleus, the cerebellum, the reticular formation, different nuclei of the octaval column, the motor zone of the vagal lobe, and the trigeminal, facial, abducens, glosso-pharyngeal, vagal, and hypobranchial motor nuclei). Double-labeled cells are also observed in the spinal motor column); Carassius auratus [Giraldez-Perez 2009]
- brain (cortex); Rattus norvegicus [Khan 2000, Zambrzycka 2002]
- brain (ingestion of lower quantity and quality of dietary protein are likely to control the mRNA level and concentration of NGF, and cause a decline in the activity of choline acetyltransferase in the brains of young rats); Rattus norvegicus [Tujioka 2009]
- brain (regional distribution); Gallus gallus [Peng 1981]
- brain (silencing of choline acetyltransferase expression by lentivirus-mediated RNA interference); Mus musculus, Rattus norvegicus [Santamaria 2009]
- brain (triatum); Rattus norvegicus [Zambrzycka 2002]
- brain stem (pChAT+ nerve fibers are found exclusively in the trigeminal and solitary systems. The ventral portion of the principal sensory nucleus contains many pChAT+ fibers); Rattus norvegicus [Yasuhara 2008]
- cell culture; Homo sapiens [Ray 2009]
- cerebellum; Cyprinus carpio [Casini 2018]
- cerebellum (33% of activity membrane associated); Rattus norvegicus [Gabrielle 2003]
- cerebral cortex; Rattus norvegicus [Tujioka 2014]
- cerebrospinal fluid; Homo sapiens [Vijayaraghavan 2013, Kumar 2018]
- cochlea; Rattus norvegicus [Kitanishi 2013]
- colon epithelium; Rattus norvegicus [Bader 2014]
- corpus striatum (ChAT activity is higher in Ts65Dn mice at both 19 and 24 months of age compared to normogenic animals); Mus musculus [Contestabile 2008]
- electric organ; Torpedo sp., Torpedo marmorata, Electrophorus electricus [McGeer 1984, Raeber 1989, Malthe-Sorenssen 1976, Tavares 1998, Nunes-Tavares 2005]
- electrocyte; Electrophorus electricus [Nunes-Tavares 2005]
- embryonic stem cell; Homo sapiens [Vijayaraghavan 2013]
- erythrocyte; Homo sapiens [Park 2007]
- eye (uvea); Gallus gallus [Pendrak 1995]
- fibroblast (lung, fetal lung fibroblasts, HFL-1); Homo sapiens [Profita 2009]
- forebrain (impaired spatial working memory and altered choline acetyltransferase immunoreactivity and nicotinic receptor binding in rats exposed to intermittent hypoxia during sleep); Rattus norvegicus [Row 2007]
- frontal cortex; Rattus norvegicus [Sales 2010]
- ganglion (autonomic); Homo sapiens [Haubrich 1976]
- ganglion (ciliary); Gallus gallus [Pendrak 1995]
- ganglion (head); Doryteuthis pealeii, Doryteuthis opalescens, Loligo sp. [Polsky 1976a, Husain 1973, Berman 1953]
- head; Schistocerca gregaria, Doryteuthis opalescens [Lutz 1988, Husain 1973]
- HFL-1 cell; Homo sapiens [Profita 2009]
- hippocampus; Rattus norvegicus [Zambrzycka 2002, Burgess 2009, de Freitas 2010, Oh 2009, Tujioka 2014]
- hippocampus (64% of activity membrane associated); Rattus norvegicus [Gabrielle 2003]
- hippocampus (ChAT activity is increased at 10 and 12 months of age in the hippocampus of Ts65Dn mice compared to normogenic animals); Mus musculus [Contestabile 2008]

Enzyme: EC 2.3.1.6: choline O-acetyltransferase.

References:
[McGeer 1984] McGeer, P.L.; McGeer, E.G.; Peng, J.H. Choline acetyltransferase: purification and immunohistochemical localization (1984), Life Sci., 34, 2319-2336.
[Chao 1980] Chao, L.P. Choline acetyltransferase: purification and characterization (1980), J. Neurosci. Res., 5, 85-115.
[Haubrich 1976] Haubrich, D.R. Choline acetyltransferase and its inhibitors (1976), Biol. of Cholinergic Funct. (Goldberg, A. M. , Hanin, I. , eds. ), 1976, 239-266.
[Patel 1991] Patel, P.J.; Wohlfeil, E.R.; Stahl, S.S.; McLaughlin, K.A.; Hudson, R.A. Redox reactive reagents inhibiting and inactivating choline acetyltransferase (1991), Biochem. Biophys. Res. Commun., 175, 407-413.
[Ostermann 1990] Ostermann, C.; Dickmann, U.; Muley, T.; Mäder, M. Large-scale purification of choline acetyltransferase and production of highly specific antisera (1990), Eur. J. Biochem., 192, 215-218.
[Raeber 1989] Raeber, A.J.; Riggio, G.; Waser, P.G. Purification and isolation of choline acetyltransferase from the electric organ of Torpedo marmorata by affinity chromatography (1989), Eur. J. Biochem., 186, 487-492.
[Cozzari 1983] Cozzari, C.; Hartman, B.K. Choline acetyltransferase. Purification procedure and factors affecting chromatographic properties and enzyme stability (1983), J. Biol. Chem., 258, 10013-10019.
[Slemmon 1982] Slemmon, J.R.; Salvaterra, P.M.; Crawford, G.D.; Roberts, E. Purification of choline acetyltransferase from Drosophila melanogaster (1982), J. Biol. Chem., 257, 3847-3852.
[Habert 1992] Habert, E.; Birman, S.; Mallet, J. High-level synthesis and fate of acetylcholine in baculovirus-infected cells: characterization and purification of recombinant rat choline acetyltransferase (1992), J. Neurochem., 58, 1447-1453.
[Errampalli 1991] Errampalli, D.D.; Knowles, C.O. Properties of choline acetyltransferase from the bulb mite Rhizoglyphus echinopus (1991), Exp. Appl. Acarol., 12, 119-128.
[Carbini 1990] Carbini, L.; Rodriguez, G.; Hersh, L.B. Kinetic and inactivation studies of recombinant Drosophila choline acetyltransferase (1990), Brain Res. Bull., 24, 119-124.
[Rylett 1989] Rylett, R.J. Synaptosomal membrane-bound choline acetyltransferase is most sensitive to inhibition by choline mustard (1989), J. Neurochem., 52, 869-875.
[Lutz 1988] Lutz, E.M.; Lloyd, S.J.; Tyrer, N.M. Purification of choline acetyltransferase from the locust Schistocerca gregaria and production of serum antibodies to this enzyme (1988), J. Neurochem., 50, 82-89.
[Peng 1986] Peng, J.H.; McGeer, P.L.; McGeer, E.G. Membrane-bound choline acetyltransferase from human brain: purification and properties (1986), Neurochem. Res., 11, 959-971.
[Rand 1985] Rand, J.B.; Russell, R.L. Properties and partial purification of choline acetyltransferase from the nematode Caenorhabditis elegans (1985), J. Neurochem., 44, 189-200.
[Peng 1981] Peng, J.H.; Ma, K.; Sung, S.C. Purification of chicken brain choline acetyltransferase (1981), Neurochem. Int., 3, 377-383.
[Ryan 1981] Ryan, R.L.; McClure, W.O. Inhibition by styrylpyridines of purified rat and bovine brain choline acetyltransferase (1981), Neurochem. Res., 6, 163-173.
[Su 1980] Su, Y.Y.T.; Wu, J.Y.; Lam, D.M.K. Purification and some properties of choline acetyltransferase from catfish brain (1980), J. Neurochem., 34, 438-445.
[Dietz 1980] Dietz, G.W.; Salvaterra, P.M. Purification and peptide mapping of rat brain choline acetyltransferase (1980), J. Biol. Chem., 255, 10612-10617.
[Polsky 1976a] Polsky, R.; Shuster, L. Preparation and characterization of two isozymes of choline acetyltransferase from squid head ganglia. I. Purification and properties (1976), Biochim. Biophys. Acta, 445, 25-42.
[Malthe-Sorensson 1978] Malthe-Sorensson, D.; Lea, T.; Fonnum, F.; Eskeland, T. Molecular characterization of choline acetyltransferase from bovine brain caudate nucleus and some immunological properties of the highly purified enzyme (1978), J. Neurochem., 30, 35-46.
[Rowell 1976] Rowell, P.P.; Chiou, C.Y. Inhibition of choline acetyltransferase by tertiary alkylaminoethyl esters (1976), Biochem. Pharmacol., 25, 1093-1099.
[Malthe-Sorenssen 1976] Malthe-Sorenssen, D. Molecular properties of choline acetyltransferase from different species investigated by isoelectric focusing and ion exchange adsorption (1976), J. Neurochem., 26, 861-865.
[Chao 1974] Chao, L.P.; Wolfgram, F. Activation, inhibition and aggregation of choline acetyltransferase (EC 2-3-1-6) (1974), J. Neurochem., 23, 697-701.
[Emson 1974] Emson, P.C.; Malthe-Soerenssen, D.; Fonnum, F. Purification and properties of choline acetyltransferase from the nervous system of different invertebrates (1974), J. Neurochem., 22, 1089-1098.
[Roskoski 1974] Roskoski, R. Choline acetyltransferase. Inhibition by thiol reagents (1974), J. Biol. Chem., 249, 2156-2159.
[Rossier 1973] Rossier, J.; Bauman, A.; Benda, P. Improved purification of rat brain choline acetyltransferase by using an immunoabsorbent (1973), FEBS Lett., 32, 231-234.
[Husain 1973] Husain, S.S.; Mautner, H.G. The purification of choline acetyltransferase of squid-head ganglia (1973), Proc. Natl. Acad. Sci. USA, 70, 3749-3753.
[Hebb 1972] Hebb, C.; Stephens, T.C.; Smith, M.W. Effect of environmental temperature on the kinetic properties of goldfish brain choline acetyltransferase (1972), Biochem. J., 129, 1013-1021.
[Berman 1953] Berman, R.; Wilson, I.B.; Nachmansohn, D. Choline acetylase specificity in relation to biological function (1953), Biochim. Biophys. Acta, 12, 315-324.
[Potempska 1984] Potempska, A.; Loo, Y.H.; Wisniewski, M.M. On the possible mechanism of phenylacetate neurotoxicity: inhibition of choline acetyltransferase by phenylacetyl-CoA (1984), J. Neurochem., 42, 1499-1501.
[Khan 2000] Khan, W.A.; Dechkovskaia, A.M.; Herrick, E.A.; Jones, K.H.; Abou-Donia, M.B. Acute sarin exposure causes differential regulation of choline acetyltransferase, acetylcholinesterase, and acetylcholine receptors in the central nervous system of the rat (2000), Toxicol. Sci., 57, 112-120.
[Carbini 1993] Carbini, L.A.; Hersh, L.B. Functional analysis of conserved histidines in choline acetyltransferase by site-directed mutagenesis (1993), J. Neurochem., 61, 247-253.
[Pendrak 1995] Pendrak, K.; Lin, T.; Stone, R.A. Ciliary ganglion choline acetyltransferase activity in avian macrophthalmos (1995), Exp. Eye Res., 60, 237-243.
[Wattanathorn 1996] Wattanathorn, J.; Kotchabhakdi, N.; Casalotti, S.O.; Baldwin, B.A.; Govitrapong, P. Ethanol alone or with dexamethasone alters the kinetics of choline acetyltransferase (1996), Eur. J. Pharmacol., 313, 69-72.
[Zambrzycka 2002] Zambrzycka, A.; Alberghina, M.; Strosznajder, J.B. Effects of aging and amyloid-b peptides on choline acetyltransferase activity in rat brain (2002), Neurochem. Res., 27, 277-281.
[Haugaard 2000] Haugaard, N.; Levin, R.M. Regulation of the activity of choline acetyl transferase by lipoic acid (2000), Mol. Cell. Biochem., 213, 61-63.
[Tavares 1998] Tavares, N.N.; Hasson-Voloch, A. Choline acetyltransferase from the electric organ of Electrophorus electricus (L.)-physicochemical characterization and immunochemical identification (1998), Z. Naturforsch. C, 53, 407-415.
[Cronin 1998] Cronin, C.N. Redesign of choline acetyltransferase specificity by protein engineering (1998), J. Biol. Chem., 273, 24465-24469.
[Dobransky 2001] Dobransky, T.; Davis, W.L.; Rylett, R.J. Functional characterization of phosphorylation of 69-kDa human choline acetyltransferase at serine 440 by protein kinase C (2001), J. Biol. Chem., 276, 22244-22250.
[Wu 1995] Wu, D.; Hersh, L.B. Identification of an active site arginine in rat choline acetyltransferase by alanine scanning mutagenesis (1995), J. Biol. Chem., 270, 29111-29116.
[Lian 2004] Lian, W.; Gu, Y.; Pedersen, B.; Kukar, T.; Govindasamy, L.; Agbandje-McKenna, M.; Jin, S.; McKenna, R.; Wu, D. Crystallization and preliminary X-ray crystallographic studies on recombinant rat choline acetyltransferase (2004), Acta Crystallogr. Sect. D, 60, 374-375.
[Chiocchetti 2003] Chiocchetti, R.; Poole, D.P.; Kimura, H.; Aimi, Y.; Robbins, H.L.; Castelucci, P.; Furness, J.B. Evidence that two forms of choline acetyltransferase are differentially expressed in subclasses of enteric neurons (2003), Cell Tissue Res., 311, 11-22.
[Clark 2005] Clark, J.; Meisner, S.; Torkkeli, P.H. Immunocytochemical localization of choline acetyltransferase and muscarinic ACh receptors in the antenna during development of the sphinx moth Manduca sexta (2005), Cell Tissue Res., 320, 163-173.
[Cai 2004] Cai, Y.; Cronin, C.N.; Engel, A.G.; Ohno, K.; Hersh, L.B.; Rodgers, D.W. Choline acetyltransferase structure reveals distribution of mutations that cause motor disorders (2004), EMBO J., 23, 2047-2058.
[Nunes-Tavares 2005] Nunes-Tavares, N.; Valverde, R.H.; Araujo, G.M.; Hasson-Voloch, A. Toxicity induced by Hg2+ on choline acetyltransferase activity from E. electricus (L.) electrocytes: the protective effect of 2,3 dimercapto-propanol (BAL) (2005), Med. Sci. Monit., 11, BR100-105.
[Matsuo 2005] Matsuo, A.; Bellier, J.P.; Hisano, T.; Aimi, Y.; Yasuhara, O.; Tooyama, I.; Saito, N.; Kimura, H. Rat choline acetyltransferase of the peripheral type differs from that of the common type in intracellular translocation (2005), Neurochem. Int., 46, 423-433.
[Gabrielle 2003] Gabrielle, P.; Jeana, M.; Lorenza, E.C. Cytosolic choline acetyltransferase binds specifically to cholinergic plasma membrane of rat brain synaptosomes to generate membrane-bound enzyme (2003), Neurochem. Res., 28, 543-549.
[Kim 2005] Kim, A.R.; Doherty-Kirby, A.; Lajoie, G.; Rylett, R.J.; Shilton, B.H. Two methods for large-scale purification of recombinant human choline acetyltransferase (2005), Protein Expr. Purif., 40, 107-117.
[Tujioka 2009] Tujioka, K.; Shi, X.; Ohsumi, M.; Tuchiya, T.; Hayase, K.; Uchida, T.; Ikeda, S.; Morishita, A.; Yokogoshi, H. Effect of quantity and quality of dietary protein on choline acetyltransferase and nerve growth factor, and their mRNAs in the cerebral cortex and hippocampus of rats (2009), Amino Acids, 36, 13-19.
[Row 2007] Row, B.W.; Kheirandish, L.; Cheng, Y.; Rowell, P.P.; Gozal, D. Impaired spatial working memory and altered choline acetyltransferase (CHAT) immunoreactivity and nicotinic receptor binding in rats exposed to intermittent hypoxia during sleep (2007), Behav. Brain Res., 177, 308-314.
[Park 2007] Park, H.D.; Park, K.U.; Kim, K.W.; Song, J.; Chang, H.E.; Heo, S.R.; Lee, H.J.; Kim, J.Q. Real-time multiplex PCR assay for genotyping of three apolipoprotein E alleles and two choline acetyltransferase alleles with three hybridization probes (2007), Clin. Chem. Lab. Med., 45, 346-350.
[Giraldez-Perez 2009] Giraldez-Perez, R.M.; Gaytan, S.P.; Torres, B.; Pasaro, R. Co-localization of nitric oxide synthase and choline acetyltransferase in the brain of the goldfish (Carassius auratus) (2009), J. Chem. Neuroanat., 37, 1-17.
[Yasuhara 2008] Yasuhara, O.; Aimi, Y.; Matsuo, A.; Kimura, H. Distribution of a splice variant of choline acetyltransferase in the trigeminal ganglion and brainstem of the rat: comparison with calcitonin gene-related peptide and substance P (2008), J. Comp. Neurol., 509, 436-448.
[Santamaria 2009] Santamaria, J.; Khalfallah, O.; Sauty, C.; Brunet, I.; Sibieude, M.; Mallet, J.; Berrard, S.; Lecomte, M.J. Silencing of choline acetyltransferase expression by lentivirus-mediated RNA interference in cultured cells and in the adult rodent brain (2009), J. Neurosci. Res., 87, 532-544.
[Contestabile 2008] Contestabile, A.; Ciani, E.; Contestabile, A. The place of choline acetyltransferase activity measurement in the "cholinergic hypothesis" of neurodegenerative diseases (2008), Neurochem. Res., 33, 318-327.
[Wang 2009] Wang, H.; Wang, R.; Zhao, Z.; Ji, Z.; Xu, S.; Holscher, C.; Sheng, S. Coexistences of insulin signaling-related proteins and choline acetyltransferase in neurons (2009), Brain Res., 1249, 237-243.
[Ray 2009] Ray, B.; Simon, J.R.; Lahiri, D.K. Determination of high-affinity choline uptake (HACU) and choline acetyltransferase (ChAT) activity in the same population of cultured cells (2009), Brain Res., 1297, 160-168.
[de Sales Santos 2010] de Sales Santos, I.M.; Feitosa, C.M.; de Freitas, R.M. Pilocarpine-induced seizures produce alterations on choline acetyltransferase and acetylcholinesterase activities and deficit memory in rats (2010), Cell. Mol. Neurobiol., 30, 569-575.
[Tateno 2009] Tateno, M.; Kato, S.; Sakurai, T.; Nukina, N.; Takahashi, R.; Araki, T. Mutant SOD1 impairs axonal transport of choline acetyltransferase and acetylcholine release by sequestering KAP3 (2009), Hum. Mol. Genet., 18, 942-955.
[Saito 2009] Saito, A.; Sato, T.; Okano, H.; Toyoda, K.; Bamba, H.; Kimura, S.; Bellier, J.P.; Matsuo, A.; Kimura, H.; Hisa, Y.; Tooyama, I. Axotomy alters alternative splicing of choline acetyltransferase in the rat dorsal motor nucleus of the vagus nerve (2009), J. Comp. Neurol., 513, 237-248.
[Burgess 2009] Burgess, A.; Saini, S.; Weng, Y.Q.; Aubert, I. Stimulation of choline acetyltransferase by C3d, a neural cell adhesion molecule ligand (2009), J. Neurosci. Res., 87, 609-616.
[Profita 2009] Profita, M.; Bonanno, A.; Siena, L.; Bruno, A.; Ferraro, M.; Montalbano, A.M.; Albano, G.D.; Riccobono, L.; Casarosa, P.; Pieper, M.P.; Gjomarkaj, M. Smoke, choline acetyltransferase, muscarinic receptors, and fibroblast proliferation in chronic obstructive pulmonary disease (2009), J. Pharmacol. Exp. Ther., 329, 753-763.
[de Freitas 2010] de Freitas, R.M. Lipoic acid increases hippocampal choline acetyltransferase and acetylcholinesterase activities and improvement memory in epileptic rats (2010), Neurochem. Res., 35, 162-170.
[Oh 2009] Oh, J.H.; Choi, B.J.; Chang, M.S.; Park, S.K. Nelumbo nucifera semen extract improves memory in rats with scopolamine-induced amnesia through the induction of choline acetyltransferase expression (2009), Neurosci. Lett., 461, 41-44.
[Sales 2010] Sales, I.M.; Freitas, R.L.; Saldanha, G.B.; Souza, G.F.; Freitas, R.M. Choline acetyltransferase and acetylcholinesterase activities are reduced in rat striatum and frontal cortex after pilocarpine-induced seizures (2010), Neurosci. Lett., 469, 81-83.
[Kitanishi 2013] Kitanishi, T.; Aimi, Y.; Kitano, H.; Suzuki, M.; Kimura, H.; Saito, A.; Shimizu, T.; Tooyama, I. Distinct localization of peripheral and central types of choline acetyltransferase in the rat cochlea (2013), Acta Histochem. Cytochem., 46, 145-152.
[Sakaue 2014] Sakaue, Y.; Bellier, J.P.; Kimura, S.; DEste, L.; Takeuchi, Y.; Kimura, H. Immunohistochemical localization of two types of choline acetyltransferase in neurons and sensory cells of the octopus arm (2014), Brain Struct. Funct., 219, 323-341.
[Hanada 2013] Hanada, K.; Kishimoto, S.; Bellier, J.; Kimura, H. Peripheral choline acetyltransferase in rat skin demonstrated by immunohistochemistry (2013), Cell Tissue Res., 351, 497-510.
[Fgaier 2015] Fgaier, H.; Mustafa, I.H.; Awad, A.A.; Elkamel, A. Modeling the interaction between beta-amyloid aggregates and choline acetyltransferase activity and its relation with cholinergic dysfunction through two-enzyme/two-compartment model (2015), Comput. Math. Methods Med., 2015, 923762.
[Bader 2014] Bader, S.; Klein, J.; Diener, M. Choline acetyltransferase and organic cation transporters are responsible for synthesis and propionate-induced release of acetylcholine in colon epithelium (2014), Eur. J. Pharmacol., 733, 23-33.
[Mukaetova-Ladinska 2013] Mukaetova-Ladinska, E.; Andras, A.; Milne, J.; Abdel-All, Z.; Borr, I.; Jaros, E.; Perry, R.; Honer, W.; Cleghorn, A.; Doherty, J.; Mcintosh, G.; Perry, E.; Kalaria, R.; Mckeith, I. Synaptic proteins and choline acetyltransferase loss in visual cortex in dementia with Lewy Bodies (2013), J. Neuropathol. Exp. Neurol., 72, 53-60.
[Tujioka 2014] Tujioka, K.; Thanapreedawat, P.; Yamada, T.; Yokogoshi, H.; Horie, K.; Kim, M.; Tsutsui, K.; Hayase, K. Effect of dietary gamma-aminobutyric acid on the nerve growth factor and the choline acetyltransferase in the cerebral cortex and hippocampus of ovariectomized female rats (2014), J. Nutr. Sci. Vitaminol., 60, 60-65.
[Vijayaraghavan 2013] Vijayaraghavan, S.; Karami, A.; Aeinehband, S.; Behbahani, H.; Grandien, A.; Nilsson, B.; Ekdahl, K.N.; Lindblom, R.P.; Piehl, F.; Darreh-Shori, T. Regulated extracellular choline acetyltransferase activity - the plausible missing link of the distant action of acetylcholine in the cholinergic anti-inflammatory pathway (2013), PLoS ONE, 8, e65936.
[Casini 2018] Casini, A.; Vaccaro, R.; Toni, M.; Cioni, C. Distribution of choline acetyltransferase (ChAT) immunoreactivity in the brain of the teleost Cyprinus carpio (2018), Eur. J. Histochem., 62, 2932 .
[Morey 2017] Morey, T.; Winick-Ng, W.; Seah, C.; Jane Rylett, R. Chaperone-mediated regulation of choline acetyltransferase protein stability and activity by HSC/HSP70, HSP90, and p97/VCP (2017), Front. Mol. Neurosci., 10, 415 .
[Kumar 2018] Kumar, A.; Lana, E.; Kumar, R.; Lithner, C.U.; Darreh-Shori, T. Soluble Abeta42 acts as allosteric activator of the core cholinergic enzyme choline acetyltransferase (2018), Front. Mol. Neurosci., 11, 327 .
[Winick-Ng 2016] Winick-Ng, W.; Caetano, F.A.; Winick-Ng, J.; Morey, T.M.; Heit, B.; Rylett, R.J. 82-kDa choline acetyltransferase and SATB1 localize to beta-amyloid induced matrix attachment regions (2016), Sci. Rep., 6, 23914 .
[Kumar 2016] Kumar, R.; Langstroem, B.; Darreh-Shori, T. Novel ligands of Choline acetyltransferase designed by in silico molecular docking, hologram QSAR and lead optimization (2016), Sci. Rep., 6, 31247 .
[Liu 2016] Liu, B.; Bossing, T. Single neuron transcriptomics identify SRSF/SR protein B52 as a regulator of axon growth and choline acetyltransferase splicing (2016), Sci. Rep., 6, 34952 .
[Kumar 2017] Kumar, R.; Kumar, A.; Langstroem, B.; Darreh-Shori, T. Discovery of novel choline acetyltransferase inhibitors using structure-based virtual screening (2017), Sci. Rep., 7, 16287 .
[Dey 2018] Dey, S.; Ray, K. Cholinergic activity is essential for maintaining the anterograde transport of choline acetyltransferase in Drosophila (2018), Sci. Rep., 8, 8028 .
[Cox 2019] Cox, M.; Duncan, G.; Lin, G.; Steinberg, B.; Yu, L.; Brenner, D.; Buckler, L.; Elia, A.; Wakeham, A.; Nieman, B.; Dominguez-Brauer, C.; Elford, A.; Gill, K.; Kubli, S.; Haight, J.; Berger, T.; Ohashi, P.; Tracey, K.; Olofsson, P.; Mak, T. Choline acetyltransferase expressing T cells are required to control chronic viral infection (2019), Science, 363, 639-644 .